Pathway: pentose phosphate pathway
Organism: Yersinia pseudotuberculosis serotype IB (strain PB1/+)

Class: Carbohydrate degradation

Sub-pathway: D-ribose 5-phosphate from D-ribulose 5-phosphate (non-oxidative stage)
Step 1 of 1: Ribose-5-phosphate isomerase A, gene rpiA (YPTS_3322), UniProt B2K0R4, EC 5.3.1.6
  aldehydo-D-ribose 5-phosphate = D-ribulose 5-phosphate [RHEA:14657]
  Function: Catalyzes the reversible conversion of ribose-5-phosphate to ribulose 5-phosphate.
  Evidence for the pathway: by sequence model

Sub-pathway: D-glyceraldehyde 3-phosphate and beta-D-fructose 6-phosphate from D-ribose 5-phosphate and D-xylulose 5-phosphate (non-oxidative stage)
Step 2 of 3: Transaldolase, gene tal (YPTS_0630), UniProt B2K3L5, EC 2.2.1.2
  D-sedoheptulose 7-phosphate + D-glyceraldehyde 3-phosphate = D-erythrose 4-phosphate + beta-D-fructose 6-phosphate [RHEA:17053]
  Location: Cytoplasm
  Evidence for the pathway: by sequence model

Sub-pathway: D-ribulose 5-phosphate from D-glucose 6-phosphate (oxidative stage)
Step 2 of 3: 6-phosphogluconolactonase, gene pgl (YPTS_1259), UniProt B2K8S8, EC 3.1.1.31
  6-phospho-D-glucono-1,5-lactone + H2O = 6-phospho-D-gluconate + H(+) [RHEA:12556]
  Function: Catalyzes the hydrolysis of 6-phosphogluconolactone to 6-phosphogluconate.
  Evidence for the pathway: by sequence model
